1-Acyl-2-oleoyl-sn-glycero-3-phosphocholine (cpd00941) in ModelSEED biochemistry

formula C27H51NO8PR, charge 0, mass 549.0; SMILES *C(=O)OCC(COP(=O)([O-])OCC[N+](C)(C)C)OC(=O)CCCCCCC/C=C\CCCCCCCC

KEGG C01282

Consumed in:
- NAD + 1-Acyl-2-oleoyl-sn-glycero-3-phosphocholine <=> NADH + H+ + 1-Acyl-2-linoleoyl-sn-glycero-3-phosphocholine (rxn02486, EC 1.3.1.35)
- NADH + O2 + H+ + 1-Acyl-2-oleoyl-sn-glycero-3-phosphocholine <=> H2O + NAD + 1-Acyl-2-[(S)-12-hydroxyoleoyl]-sn-glycero-3-phosphocholine (rxn02487, EC 1.14.13.26)